Reaction: Copalyl diphosphate <-> Diphosphate + Levopimaradiene (SABIO-RK)
Pathways: Biosynthesis of secondary metabolites; Diterpenoid biosynthesis
KEGG Reaction: R06302